Kinetic measurements of one enzymatic reaction
Bos taurus: Serine endopeptidases (EC 3.4.21), BDMD1 (P80219). Source: Duodenase, a new serine protease of unusual specificity from bovine duodenal mucosa. Purification and properties (PMID 7867648).
  - forward direction; tissue duodenum mucosa; rate law Michaelis-Menten; pH 8, 37 °C; kcat 0.02 s^-1, Km(alpha-N-Acetyl-Leu-Lys-Arg-4-nitroanilide) 0.0032 M, concentration(unknown compound) 7e-08 to 3e-07 M, kcat/Km(alpha-N-Acetyl-Leu-Lys-Arg-4-nitroanilide) 6.3 M^-1 s^-1

Reaction: H2O + alpha-N-Acetyl-Leu-Lys-Arg-4-nitroanilide <-> 4-Nitroaniline + alpha-N-Acetyl-Leu-Lys-Arg (SABIO-RK)